Automatic matches of the figure's words to Homo sapiens gene names (unchecked): SMO, RHOA, CTNNB1, CDK2, CDK4

Caption: A summary of pathways with differentially expressed genes comparing sarcomas to MSC in the current study. Disruption of p53 and activation of Hedgehog signaling may lead to cell cycle acceleration through downregulation of p21 and upregulation of CDK and cyclins. The inactivation of the Wnt signaling pathway may lead to the deregulation of differentiation as well as focal adhesion function in MSC, which might be required for normal stem cell maintenance.
Paper: Comparison of Gene Expression Profiling in Sarcomas and Mesenchymal Stem Cells Identifies Tumorigenic Pathways in Chemically Induced Rat Sarcoma Model. Kanya Honoki, et al. ISRN Oncol. 2012;2012:909453. PMC3407640, F8
Pathway figure: Summary of pathways with differentially expressed genes comparing sarcomas to MSC in the current study
